Genes encoding enzymes in the jasmonate pathway are wound-induced
Transcription, Alternative Splicing, and Post-Translational Regulation of CaLOXs in the Dynamic Regulation of Jasmonate Levels in Wounded Pepper Leaves. Juliette T. Keith, et al. Plants (Basel). 2026 Jan;15(1). PMC12787732, F3

Genes encoding enzymes in the jasmonate pathway are wound-induced. At the four true leaf stage, individual pepper (Capsicum annuum) plants were either left undamaged (n = 4) or wounded (n = 4) on the second set of fully unfurled leaves using a hole-punch, removing approximately 12% of the leaf, avoiding the midvein. Foliar gene expression over a 6 h time course was measured by RNA-Seq, and wound-induced genes were identified by DESeq2 (Padj ≤ 0.05). (Supplemental Table S3A,B). (A) General jasmonate biosynthetic pathway; (B) Heatmaps visualizing wound-induced expression of genes encoding jasmonate biosynthetic enzymes. Heatmaps represent the Z-score, with red indicating highly expressed genes. Abbreviations: phospholipases (PLA), lipoxygenase (LOX), allene oxide synthase (AOS), allene oxide cyclase (AOC), (12S-13S)-epoxy-octadecatrienoic acid ((12S-13S)-EOT), 12-oxo-phytodienoic acid reductase (OPR). Figure created with BioRender (https://www.biorender.com/)
